CARD8 (caspase recruitment domain family, member 8)
Signalling relations curated in SPIKE. Organism: Homo sapiens.

Downstream: CARD8 inhibits (-) CASP9 by physical interaction [Pathan 2001, PMID 11408476]
Downstream: CARD8 inhibits (-) the regulation of CASP9 by APAF1 by physical interaction, acting on APAF1 [Pathan 2001, PMID 11408476]
Downstream: CARD8 inhibits (-) CASP1 by physical interaction [Razmara 2002, PMID 11821383]
Interacts with: CARD8 (Y2H) [PMID 12067710]; CARD8 (Y2H) [PMID 12067710]; CASP9 [PMID 11408476]; CARD16 (IP) [PMID 11821383]; FHL2 (IP) [PMID 12067710, 16713569]; IKBKG [PMID 11551959]; CARD18 (IP) [PMID 11821383]